Transcriptional Responses and GCMS Analysis for the Biosynthesis of Pyrethrins and Volatile Terpenes in Tanacetum coccineum
Transcriptional Responses and GCMS Analysis for the Biosynthesis of Pyrethrins and Volatile Terpenes in Tanacetum coccineum. Tuo Zeng, et al. Int J Mol Sci. 2021 Dec;22(23):13005. PMC8657971, F4

The biosynthesis of pyrethrin and gene expression. The color shows the normalized expression score from log2(FPKM+1) of DEGs. Solid arrows indicate known steps in the pathway, dotted arrows indicate steps not yet elucidated, red dotted box indicates the JAs synthesis pathway, blue dotted box indicates the rethrolones, a pyrethrin molecule incorporates one of three rethrolones. Abbreviations: CDS, chrysanthemol synthase; ADH2, alcohol dehydrogenase 2; ALDH, aldehyde dehydrogenase; CHH, chrysanthemol 10-hydroxylase; MT, 10-carboxychrysanthemic acid 10-methyltransferase; PYS, pyrethrolone synthase; JMH, jasmolone hydroxylase; GLIP, GDSL lipase-like protein.
